ABC-type polar-amino-acid transporter
Rhea reaction RHEA:14673

Enzyme classification: EC 7.4.2.1, ABC-type polar-amino-acid transporter
Equation: a polar amino acid(out) + ATP + H2O = a polar amino acid(in) + ADP + phosphate + H(+)
Participants:
- a polar amino acid [polar amino acid zwitterion] (outside): CHEBI:62031; formula C2H4NO2R, charge 0; SMILES *C([NH3+])C(=O)[O-]
- ATP [ATP(4−)]: CHEBI:30616; formula C10H12N5O13P3, charge -4; SMILES Nc1ncnc2c1ncn2[C@@H]1O[C@H](COP(=O)([O-])OP(=O)([O-])OP(=O)([O-])[O-])[C@@H](O)[C@H]1O
- H2O [water]: CHEBI:15377; formula H2O, charge 0; SMILES O
- a polar amino acid [polar amino acid zwitterion] (inside): CHEBI:62031; formula C2H4NO2R, charge 0; SMILES *C([NH3+])C(=O)[O-]
- ADP [ADP(3−)]: CHEBI:456216; formula C10H12N5O10P2, charge -3; SMILES Nc1ncnc2c1ncn2[C@@H]1O[C@H](COP(=O)([O-])OP(=O)([O-])[O-])[C@@H](O)[C@H]1O
- phosphate [hydrogenphosphate]: CHEBI:43474; formula HO4P, charge -2; SMILES O=P([O-])([O-])O
- H(+) [hydron]: CHEBI:15378; formula H, charge 1; SMILES [H+]
Reaction SMILES (left to right): *C([NH3+])C(=O)[O-].NC1=NC=NC2=C1N=CN2[C@@H]1O[C@H](COP(=O)([O-])OP(=O)([O-])OP(=O)([O-])[O-])[C@@H](O)[C@H]1O.[H]O[H]>>*C([NH3+])C(=O)[O-].NC1=NC=NC2=C1N=CN2[C@@H]1O[C@H](COP(=O)([O-])OP(=O)([O-])[O-])[C@@H](O)[C@H]1O.O=P([O-])([O-])O.[H+]
Status: approved, transport across a membrane, chemically balanced.
Gene Ontology function: GO:0015426 ATPase-coupled polar amino acid-transporter activity
Cross-references: MetaCyc 3.6.3.21-RXN; KEGG R00086
General form of 7 reaction(s):
- L-glutamate(out) + ATP + H2O = L-glutamate(in) + ADP + phosphate + H(+) (RHEA:29035)
- L-aspartate(out) + ATP + H2O = L-aspartate(in) + ADP + phosphate + H(+) (RHEA:29039)
- L-arginine(out) + ATP + H2O = L-arginine(in) + ADP + phosphate + H(+) (RHEA:29879)
- L-ornithine(out) + ATP + H2O = L-ornithine(in) + ADP + phosphate + H(+) (RHEA:29883)
- L-lysine(out) + ATP + H2O = L-lysine(in) + ADP + phosphate + H(+) (RHEA:29887)
- L-histidine(out) + ATP + H2O = L-histidine(in) + ADP + phosphate + H(+) (RHEA:29891)
- L-glutamine(out) + ATP + H2O = L-glutamine(in) + ADP + phosphate + H(+) (RHEA:29895)

Enzymes curated in Swiss-Prot (13 proteins, 9 organisms):
- Corynebacterium efficiens (strain DSM 44549 / YS-314 / AJ 12310 / JCM 11189 / NBRC 100395): gluA, Glutamate transport ATP-binding protein GluA (Q8RQL7; physiological direction left-to-right; by similarity)
- Corynebacterium glutamicum (strain ATCC 13032 / DSM 20300 / JCM 1318 / BCRC 11384 / CCUG 27702 / LMG 3730 / NBRC 12168 / NCIMB 10025 / NRRL B-2784 / 534): gluA, Glutamate transport ATP-binding protein GluA (P48243; physiological direction left-to-right; curator inference; PMID:7868586); argV, Arginine transport ATP-binding protein ArgV (Q8NQU4; physiological direction left-to-right; curator inference; PMID:37061714)
- Escherichia coli (strain K12): hisP, Histidine/lysine/arginine/ornithine transport ATP-binding protein HisP (P07109; physiological direction left-to-right; by similarity); artP, Arginine transport ATP-binding protein ArtP (P0AAF6; physiological direction left-to-right; curator inference; PMID:8801422); gltL, Glutamate/aspartate import ATP-binding protein GltL (P0AAG3; physiological direction left-to-right; curator inference; PMID:9593292)
- Escherichia coli O157:H7: artP, Arginine transport ATP-binding protein ArtP (P0AAF8; physiological direction left-to-right; by similarity); gltL, Glutamate/aspartate import ATP-binding protein GltL (P0AAG4; physiological direction left-to-right; by similarity)
- Escherichia coli O6:H1 (strain CFT073 / ATCC 700928 / UPEC): artP, Arginine transport ATP-binding protein ArtP (P0AAF7; physiological direction left-to-right; by similarity)
- Haemophilus influenzae (strain ATCC 51907 / DSM 11121 / KW20 / Rd): artP, Arginine transport ATP-binding protein ArtP (P45092; physiological direction left-to-right; by similarity)
- Pseudomonas aeruginosa (strain ATCC 15692 / DSM 22644 / CIP 104116 / JCM 14847 / LMG 12228 / 1C / PRS 101 / PAO1): hisP, Histidine transport ATP-binding protein HisP (Q9HZS1; physiological direction left-to-right; by similarity)
- Salmonella typhimurium (strain LT2 / SGSC1412 / ATCC 700720): hisP, Histidine/lysine/arginine/ornithine transport ATP-binding protein HisP (P02915; physiological direction left-to-right; curator inference; PMID:24021237, PMID:7050725, PMID:9520394)
- Shigella flexneri: artP, Arginine transport ATP-binding protein ArtP (P0AAF9; physiological direction left-to-right; by similarity)

Literature: PMID:9346917, PMID:7569321, PMID:9593292, PMID:9315727, PMID:9889977
